MNXR154879: Biomass equation LLA specific

Reaction: 39.4 ADP (MNXM40333) + 39.4 phosphate (MNXM9) = BIOMASS + 0.0064 Polysaccharide units Lactis specific (MNXM1092062) + 0.00074 DNA composition lactis specific (MNXM1092065) + 0.00015 Lipoteichoic acid n16 with 0 38 ala and 062 gal (MNXM1092214) + 0.119 Peptidoglycan (MNXM1092422) + 0.004201 Protein for biomass lactis specific v3 (MNXM1092428) + 0.00329 RNA biosynthesis lactis (MNXM1092432) + 0.000138 Cardiolipin lactis specific (MNXM1092716) + 9.6e-05 Diglucosyl 1 2 diacylglycerol (MNXM1092747) + 1.3e-05 1 lysyl phosphatidyl glycerol lactis specific (MNXM1093319) + 1.3e-05 Monoglucosyl 1 2 diacylglycerol (MNXM1093320) + 6.1e-05 Phospatidylglycerol Lactis specific (MNXM1093946) + 1e-05 (6S)-5,6,7,8-tetrahydrofolate (MNXM1103936) + 0.0002 undecaprenyl diphosphate (MNXM1364680) + 1e-05 thiamine diphosphate (MNXM256) + 39.4 ATP (MNXM3) + 0.0002 CoA (MNXM727276) + 0.002 NAD(+) (MNXM8) + 39.4 H2O (WATER)
Not balanced or not checked.
Compounds:
- ADP (MNXM40333; chebi:456216), C10H12N5O10P2, charge -3, SMILES NC1=NC=NC2=C1N=CN2[C@@H]1O[C@H](COP(=O)([O-])OP(=O)([O-])[O-])[C@@H](O)[C@H]1O
- phosphate (MNXM9; chebi:43474), HO4P, charge -2, SMILES [H]OP(=O)([O-])[O-]
- BIOMASS (BIOMASS; mnx:BIOMASS)
- Polysaccharide units Lactis specific (MNXM1092062; biggM:CPS_LLA)
- DNA composition lactis specific (MNXM1092065; biggM:DNA_LLA)
- Lipoteichoic acid n16 with 0 38 ala and 062 gal (MNXM1092214; biggM:LTAAlaGal_LLA)
- Peptidoglycan (MNXM1092422; biggM:PG)
- Protein for biomass lactis specific v3 (MNXM1092428; biggM:PROT_LLA_v3)
- RNA biosynthesis lactis (MNXM1092432; biggM:RNA_LLA)
- Cardiolipin lactis specific (MNXM1092716; biggM:clpn_LLA)
- Diglucosyl 1 2 diacylglycerol (MNXM1092747; biggM:d12dg_LLA)
- 1 lysyl phosphatidyl glycerol lactis specific (MNXM1093319; biggM:lyspg_LLA)
- Monoglucosyl 1 2 diacylglycerol (MNXM1093320; biggM:m12dg_LLA)
- Phospatidylglycerol Lactis specific (MNXM1093946; biggM:pg_LLA)
- (6S)-5,6,7,8-tetrahydrofolate (MNXM1103936; chebi:57453), C19H21N7O6, charge -2, SMILES NC1=NC2=C(N[C@@H](CNC3=CC=C(C(=O)N[C@@H](CCC(=O)[O-])C(=O)[O-])C=C3)CN2)C(=O)N1
- undecaprenyl diphosphate (MNXM1364680; chebi:53042), C55H92O7P2, charge 0, SMILES CC(C)=CCCC(C)=CCCC(C)=CCCC(C)=CCCC(C)=CCCC(C)=CCCC(C)=CCCC(C)=CCCC(C)=CCCC(C)=CCCC(C)=CCOP(=O)(O)OP(=O)(O)O
- thiamine diphosphate (MNXM256; chebi:58937), C12H16N4O7P2S, charge -2, SMILES CC1=NC(N)=C(C[N+]2=CSC(CCOP(=O)([O-])OP(=O)([O-])[O-])=C2C)C=N1
- ATP (MNXM3; chebi:30616), C10H12N5O13P3, charge -4, SMILES NC1=NC=NC2=C1N=CN2[C@@H]1O[C@H](COP(=O)([O-])OP(=O)([O-])OP(=O)([O-])[O-])[C@@H](O)[C@H]1O
- CoA (MNXM727276; chebi:57287), C21H32N7O16P3S, charge -4, SMILES CC(C)(COP(=O)([O-])OP(=O)([O-])OC[C@H]1O[C@@H](N2C=NC3=C2N=CN=C3N)[C@H](O)[C@@H]1OP(=O)([O-])[O-])[C@@H](O)C(=O)NCCC(=O)NCCS
- NAD(+) (MNXM8; chebi:57540), C21H26N7O14P2, charge -1, SMILES NC(=O)C1=CC=C[N+]([C@@H]2O[C@H](COP(=O)([O-])OP(=O)([O-])OC[C@H]3O[C@@H](N4C=NC5=C4N=CN=C5N)[C@H](O)[C@@H]3O)[C@@H](O)[C@H]2O)=C1
- H2O (WATER; mnx:WATER), H2O, charge 0, SMILES [H]O[H]

The same reaction in each source database:
- BiGG BIOMASS_LLA (Biomass equation LLA specific): 39.4 ADP C10H12N5O10P2 + 39.4 H+ + 39.4 Phosphate = BIOMASS + 39.4 ATP C10H12N5O13P3 + 0.0002 Coenzyme A + 39.4 H2O H2O + 0.002 Nicotinamide adenine dinucleotide + 1e-05 5,6,7,8-Tetrahydrofolate + 1e-05 Thiamine diphosphate + 0.0002 Undecaprenyl diphosphate + 0.0064 Polysaccharide units Lactis specific + 0.00074 DNA composition  lactis specific + 0.00015 Lipoteichoic acid  n16  with 0 38 ala and 062 gal + 0.119 Peptidoglycan + 0.004201 Protein for biomass  lactis specific  v3 + 0.00329 RNA biosynthesis  lactis + 0.000138 Cardiolipin  lactis specific + 9.6e-05 Diglucosyl 1 2 diacylglycerol + 1.3e-05 1 lysyl phosphatidyl glycerol  lactis specific + 1.3e-05 Monoglucosyl 1 2 diacylglycerol + 6.1e-05 Phospatidylglycerol  Lactis specific
